# Vitamin B6 metabolism

Organism: Homo sapiens
Source: MitoCarta3.0 (Rath et al. 2021, PMID:33174596)

Members (2):
- PLPBP (pyridoxal phosphate binding protein): (matrix)
- PNPO (pyridoxamine 5'-phosphate oxidase): (matrix)

Parent terms: is a Vitamin metabolism
